References for The Integral Membrane CAAX Protease (CAAX Protease) Family (TC 9.B.1)
============================================================

Akiyama, Y. (2009). Quality control of cytoplasmic membrane proteins in Escherichia coli. J Biochem 146: 449-454.
Arolas, J.L., R. García-Castellanos, T. Goulas, Y. Akiyama, and F.X. Gomis-Rüth. (2014). Expression and purification of integral membrane metallopeptidase HtpX. Protein Expr Purif 99: 113-118.
Ashby, M.N. (1998). CaaX converting enzymes. Curr Opin Lipidol 9: 99-102.
Clark, K.M., J.L. Jenkins, N. Fedoriw, and M.E. Dumont. (2017). Human CaaX protease ZMPSTE24 expressed in yeast: Structure and inhibition by HIV protease inhibitors. Protein. Sci. 26: 242-257.
Donovan, P. and P. Poronnik. (2013). Nedd4 and Nedd4-2: ubiquitin ligases at work in the neuron. Int J Biochem. Cell Biol. 45: 706-710.
Goblirsch, B.R. and M.C. Wiener. (2020). Ste24: An Integral Membrane Protein Zinc Metalloprotease with Provocative Structure and Emergent Biology. J. Mol. Biol. [Epub: Ahead of Print]
Goblirsch, B.R., E.E. Pryor, Jr, and M.C. Wiener. (2019). The tripartite architecture of the eukaryotic integral membrane protein zinc metalloprotease Ste24. Proteins. [Epub: Ahead of Print]
Pryor, E.E., Jr, P.S. Horanyi, K.M. Clark, N. Fedoriw, S.M. Connelly, M. Koszelak-Rosenblum, G. Zhu, M.G. Malkowski, M.C. Wiener, and M.E. Dumont. (2013). Structure of the integral membrane protein CAAX protease Ste24p. Science 339: 1600-1604.
Quigley, A., Y.Y. Dong, A.C. Pike, L. Dong, L. Shrestha, G. Berridge, P.J. Stansfeld, M.S. Sansom, A.M. Edwards, C. Bountra, F. von Delft, A.N. Bullock, N.A. Burgess-Brown, and E.P. Carpenter. (2013). The structural basis of ZMPSTE24-dependent laminopathies. Science 339: 1604-1607.
Sanders, C.R. and J.M. Hutchison. (2018). Membrane properties that shape the evolution of membrane enzymes. Curr. Opin. Struct. Biol. 51: 80-91. [Epub: Ahead of Print]
Shilagardi, K., E.D. Spear, R. Abraham, D.E. Griffin, and S. Michaelis. (2022). The Integral Membrane Protein ZMPSTE24 Protects Cells from SARS-CoV-2 Spike-Mediated Pseudovirus Infection and Syncytia Formation. mBio 13: e0254322.
Shimohata, N., S. Chiba, N. Saikawa, K. Ito, and Y. Akiyama. (2002). The Cpx stress response system of Escherichia coli senses plasma membrane proteins and controls HtpX, a membrane protease with a cytosolic active site. Genes Cells 7: 653-662.
Wood, K.M., E.D. Spear, O.W. Mossberg, K.O. Odinammadu, W. Xu, and S. Michaelis. (2020). Defining substrate requirements for cleavage of farnesylated prelamin A by the integral membrane zinc metalloprotease ZMPSTE24. PLoS One 15: e0239269.